Relations of Homo sapiens GNL3L in Comparative Toxicogenomics Database, through Pathway Commons
Pathway Commons computed the links between genes from records about chemicals. Many just mean that two genes share a chemical or a treatment in the cited papers.

GNL3L has its expression controlled by INS [PMID 28628672]; NOG [PMID 27188386].
GNL3L is affected by (-)-demecolcine [PMID 23649840]; 17beta-estradiol [PMID 20106945, 21632981, 23019147, 32145629]; 3-isobutyl-1-methyl-7H-xanthine [PMID 28628672]; 4,4'-sulfonyldiphenol [PMID 28628672]; CGP 52608 [PMID 28238834]; Delta(9)-tetrahydrocannabinol [PMID 16597638, 29691375]; FR900359 [PMID 37730182]; Resveratrol [PMID 23557933]; aristolochic acid A [PMID 33212167]; atrazine [PMID 22378314]; benzo[a]pyrene [PMID 22228805, 27901495, 32234424]; benzo[a]pyrene diol epoxide I [PMID 20018196, 26238291]; bisphenol A [PMID 33376534]; bisphenol F [PMID 28628672]; caffeine [PMID 35688186]; cisplatin [PMID 21791302, 27594783]; cobalt dichloride [PMID 19320972]; coumestrol [PMID 19167446]; dexamethasone [PMID 28628672]; diazinon [PMID 22964155]; dicrotophos [PMID 28302478]; dorsomorphin [PMID 27188386]; doxorubicin [PMID 29803840]; ethyl methanesulfonate [PMID 23649840]; formaldehyde [PMID 23649840].
GNL3L is affected by indometacin [PMID 28628672]; methyl methanesulfonate [PMID 23649840]; nickel atom [PMID 24768652, 25583101]; panobinostat [PMID 21791302]; paracetamol [PMID 26690555]; ribonucleotide; silicon dioxide [PMID 23806026]; sunitinib [PMID 31533062]; testosterone enanthate [PMID 17440010]; thapsigargin [PMID 22378314]; trichostatin A [PMID 26272509, 27188386]; tunicamycin [PMID 22378314]; valproic acid [PMID 15901671, 17292431, 23527032, 25979313].
GNL3L is in a complex with RORA.